The Neisserial Phage-associated Holin (NP-Holin) Family (TC 1.E.22)

Transporter Classification Database family. Class 1: Channels/Pores; subclass 1.E: Holins.

Neisserial phage-associated holins are small (47-53 aas) with a single N-terminal TMS (Piekarowicz et al. 2007).